Proteome of sickle cell disease: insights from exploratory proteomic profiling
The proteome of sickle cell disease: insights from exploratory proteomic profiling. Susan Yuditskaya, et al. Expert Rev Proteomics. ;7(6):833-848. PMC3068560, F4

TCP: T-complex protein.

Possible Homo sapiens genes, matched automatically to the figure's text: RAB8B, TCP1, PLG
